Regulated entity: TNFRSF11B
Type: protein
Organism: Homo sapiens
Identifier: O00300
Protein name: Tumor necrosis factor receptor superfamily member 11B

Curated causal relations that act on it:
1. TNFSF11 (Tumor necrosis factor ligand superfamily member 11) up-regulates TNFRSF11B by binding.
  Evidence (PMID 11733492; Homo sapiens): Receptor activator of nf-kappa b ligand (rankl, also known as odf and opgl), a member of the tumor necrosis factor (tnf) family, triggers osteoclastogenesis by forming a complex with its receptor, rank.
2. CREB5 (Cyclic AMP-responsive element-binding protein 5) represses the expression of TNFRSF11B by transcriptional regulation (indirect).
  Evidence (PMID 21132541; Homo sapiens): Our result verified CREB5 biological regulation module in the upstream of frontal cortex of HIVE-control patients (MAPKAPK3 activation; DGKG, LY96, TNFRSF11B inhibition) and downstream (ATP6V0E1, CFB, DGKG, MX1, TGFBR3 activation; LGALS3BP, RASGRP3, RDX, STAT1 inhibition),